Possible Homo sapiens genes, matched automatically to the figure's text: TF, SLC1A5, GLS, STEAP3, GSS, GPX4, HSPB1

Caption: Schematic representation of the ferroptosis signaling pathways. The diagram shows iron uptake via the transferrin receptor, leading to Fenton reactions and lipid peroxidation. The glutamate–cysteine antiporter and System Xc- facilitate cystine uptake for glutathione (GSH) synthesis, which is crucial for GPX4-mediated lipid peroxide detoxification, preventing ferroptosis. The figure highlights the roles of p53 and NRF2 in regulating antioxidant defenses
Paper: Mechanism of RCD and the Role of Different Death Signaling Pathways in Cancer. Jianming Zhou, et al. Biomedicines. 2025 Aug;13(8). PMC12383337, F6
Pathway figure: Ferroptosis signaling pathways
